Relations of Homo sapiens RNA5SP295 in Comparative Toxicogenomics Database, through Pathway Commons

RNA5SP295 is affected by Polystyrenes [PMID 25102311].